Schematic illustration of the in vivo application of the Golgi apparatus-targeted prodrug Ce6-CS-RA nanoparticles for enhanced photodynamic immunotherapy
Targeted photodynamic therapy: enhancing efficacy through specific organelle engagement. Jiawen Tao, et al. Front Pharmacol. 2025;16(NA). PMC12414946, F14

(A) Schematic illustration of the in vivo application of the Golgi apparatus-targeted prodrug Ce6-CS-RA nanoparticles for enhanced photodynamic immunotherapy. Reproduced with permission from Ref. Li et al. (2022a). Copyright © 2022 Elsevier Ltd. (B) A schematic representation of the preparation and use of Golgi apparatus-targeted ChS-Ce6 nanovesicles for the treatment of NSCLC-SM. Reproduced with permission from Ref. Hu et al. (2023). Copyright © 2023 American Chemical Society. (C) GA targeting and ROS generation capacity of the AIEgens, as well as the apoptosis pathway caused by Golgi oxidative stress. Reproduced with permission from Ref. Liu et al. (2022a). Copyright © 2022 Springer Nature. (D) COX-2 inhibition mediated TTPI exerted enhanced PDT to kill cancer cells. Reproduced with permission from Ref. Wang et al. (2024d). Copyright © 2023 Elsevier Ltd
